2-hydroxy-2-hydropyrone-4,6-dicarboxylate:NAD+ 6-oxidoreductase
KEGG reaction R04278

Equation
2-Hydroxy-2-hydropyrone-4,6-dicarboxylate + NAD+ <=> 2-Pyrone-4,6-dicarboxylate + NADH + H+

Compounds
NAD+ (C00003, C21H28N7O14P2)
NADH (C00004, C21H29N7O14P2)
H+ (C00080, H)
2-Pyrone-4,6-dicarboxylate (C03671, C7H4O6)
2-Hydroxy-2-hydropyrone-4,6-dicarboxylate (C05375, C7H6O6)

Substrate-product pairs
NAD+ / NADH (RC00001)
2-Pyrone-4,6-dicarboxylate / 2-Hydroxy-2-hydropyrone-4,6-dicarboxylate (RC00251)

Pathways
Benzoate degradation (map00362)
Aminobenzoate degradation (map00627)
Metabolic pathways (map01100)
Microbial metabolism in diverse environments (map01120)

Enzymes
1.2.1.46 formaldehyde dehydrogenase (EC 1.1.1.312)

Orthologs
2-hydroxy-4-carboxymuconate semialdehyde hemiacetal dehydrogenase (ligC, K10219)

Comment
R04279 (NADPH)
